msna (ZFIN:ZDB-GENE-021211-2)
GO-CAM causal activity model. Organism: Danio rerio.

Annotated activities:
- msna acts causally upstream of or within blood vessel lumenization [PMID 20736288]
- msna acts causally upstream of or within endoderm development [PMID 17993262]